Reaction: H(+) (MNXM1) [side 1] + ADP (MNXM40333) [side 1] + (4Z,7Z,10Z,13Z,16Z,19Z)-docosahexaenoate (MNXM7161) [side 2] + phosphate (MNXM9) [side 1] = ATP (MNXM3) [side 1] + (4Z,7Z,10Z,13Z,16Z,19Z)-docosahexaenoate (MNXM7161) [side 1] + H2O (WATER) [side 1]
Mass and charge balanced. Transport between compartments.
Compounds:
- H(+) (MNXM1; mnx:PROTON), H, charge 1, SMILES [H+]
- ADP (MNXM40333; chebi:456216), C10H12N5O10P2, charge -3, SMILES NC1=NC=NC2=C1N=CN2[C@@H]1O[C@H](COP(=O)([O-])OP(=O)([O-])[O-])[C@@H](O)[C@H]1O
- (4Z,7Z,10Z,13Z,16Z,19Z)-docosahexaenoate (MNXM7161; chebi:77016), C22H31O2, charge -1, SMILES CC/C=C\C/C=C\C/C=C\C/C=C\C/C=C\C/C=C\CCC(=O)[O-]
- phosphate (MNXM9; chebi:43474), HO4P, charge -2, SMILES [H]OP(=O)([O-])[O-]
- ATP (MNXM3; chebi:30616), C10H12N5O13P3, charge -4, SMILES NC1=NC=NC2=C1N=CN2[C@@H]1O[C@H](COP(=O)([O-])OP(=O)([O-])OP(=O)([O-])[O-])[C@@H](O)[C@H]1O
- H2O (WATER; mnx:WATER), H2O, charge 0, SMILES [H]O[H]

The same reaction in each source database:
- BiGG: ADP C10H12N5O10P2 [cytosol] + H+ [cytosol] + Phosphate [cytosol] + Cervonic acid, C22:6 n-3 [extracellular] = ATP C10H12N5O13P3 [cytosol] + H2O H2O [cytosol] + Cervonic acid, C22:6 n-3 [cytosol]
- BiGG: ADP C10H12N5O10P2 [cytosol] + H+ [cytosol] + Phosphate [cytosol] + Cervonic acid, C22:6 n-3 [peroxisome] = ATP C10H12N5O13P3 [cytosol] + H2O H2O [cytosol] + Cervonic acid, C22:6 n-3 [cytosol]
- VMH: Water [cytosol] + ATP [cytosol] + cervonic acid, C22:6 n-3 [cytosol] => h [cytosol] + ADP [cytosol] + hydrogenphosphate [cytosol] + cervonic acid, C22:6 n-3 [extracellular]

Names: Transport of Docosahexaenoate; Fatty acid transport (22:6(4Z,7Z,10Z,13Z,16Z,19Z)) (Cytosol to peroxisome; ATP dependent)

Source identifiers: BiGG CE0328t, BiGG FAC226_tx, VMH CE0328t
MetaNetX MNXR155128
